An enzyme

This enzyme is Transferred to 4.2.3.13.
EC 4.6.1.11
Class: Lyases > Phosphorus-oxygen lyases > Phosphorus-oxygen lyases (only sub-subclass identified to date)

Comment:
Transferred entry: (+)-delta-cadinene synthase. Now EC 4.2.3.13, (+)-delta-cadinene synthase

History:
EC 4.6.1.11 created 1999, deleted 2000
